Glycine biosynthesis in Paracidovorax citrulli (strain AAC00-1) (Acidovorax citrulli)

Class: Amino-acid biosynthesis

Sub-pathway: glycine from L-serine
Step 1 of 1: Serine hydroxymethyltransferase, gene glyA (Aave_2992), UniProt A1TRH1, EC 2.1.2.1
  (6R)-5,10-methylene-5,6,7,8-tetrahydrofolate + glycine + H2O = (6S)-5,6,7,8-tetrahydrofolate + L-serine [RHEA:15481]
  Cofactors: pyridoxal 5'-phosphate
  Location: Cytoplasm
  Evidence for the pathway: by sequence model
